Working model describing how in HIV+ macrophages constitutively activated PI3K elicits blunting of lipid A-induced increases in TNFA release through sustained mTOR activation
mTOR inhibition in macrophages of asymptomatic HIV+ persons reverses the decrease in TLR4-mediated TNFα release through prolongation of MAPK pathway activation. Xin Li, et al. J Immunol. ;187(11):6052-6058. PMC3221743, F5

Working model describing how in HIV+ macrophages constitutively activated PI3K elicits blunting of lipid A-induced increases in TNFα release through sustained mTOR activation. PI3K-Akt-mTOR signaling pathway is constitutively active in HIV+ macrophages and inhibits the expression of TNFα by 1) direct mTOR-dependent inhibition of MyD88-dependent signaling pathway. 2) IL-10 production through the activation of mTOR. 3) destabilization a pan specific MAP kinase phosphatase,(MKP-1) expression through declines in its phosphorylation status, Inhibition of MKP-1 elicited negative feedback on ERK1/2 and JNK1/2 phosphorylation prolongs ERK1/2 and JNK1/2 activation by declines in its dephosphorylation.

Candidate Homo sapiens genes, from OCR of the figure and alias matching: TLR4, MYD88, MTOR
